Reaction: NADH + H(+) + 7alpha-hydroxycholest-4-en-3-one = 20-hydroxycholesterol + NAD(+)
Mass and charge balanced.

The same reaction in each source database:
- BiGG: H+ + Nicotinamide adenine dinucleotide - reduced + 7alpha-Hydroxycholest-4-en-3-one = Nicotinamide adenine dinucleotide + 20alpha-hydroxy cholesterol
- VMH: Nicotinamide adenine dinucleotide + 20-hydroxycholesterol => h + Nicotinamide adenine dinucleotide - reduced + 7alpha-hydroxycholest-4-en-3-one

Names: 3Beta-Hydroxy-Delta5-Steroid Dehydrogenase; Steroid Delta-Isomerase

Source identifiers: BiGG HMR_1783, BiGG RE1796M, VMH HMR_1783, VMH RE1796M
MetaNetX MNXR103539
